Pathway figure: STAT3 Axis in Cancer and Cancer Stem Cells: From Oncogenesis to Targeted Therapies
Paper: STAT3 Axis in Cancer and Cancer Stem Cells: From Oncogenesis to Targeted Therapies. Deepika Godugu, et al. Biochim Biophys Acta Rev Cancer. 2025 Nov;1880(6). PMC13283684, F2
Text mining of the figure suggests these Homo sapiens genes: IL6, IL11, SRC, STAT3

Caption: Canonical & non-canonical regulation pathway of STAT3 in cancer
